# hsa-miR-16-5p (part 1 of 2)

Organism: Homo sapiens
Source: miRTarBase
Content: experimentally tested microRNA to target interactions; genes are those of the organism named

Repressed targets with strong evidence (74):
- CDS2 (CDP-diacylglycerol synthase 2): Luciferase reporter assay, Western blot, Microarray, qRT-PCR (site UGCU-GUAG--ACUUGCUGCUG); PMID 23941513
- PPM1D (protein phosphatase, Mg2+/Mn2+ dependent 1D): Northern blot, qRT-PCR, Western blot, Immunoblot, Luciferase reporter assay (site UUCAAUAACAGAUGGUGCUGCUA); PMID 20668064
- KDR (kinase insert domain receptor): Luciferase reporter assay, qRT-PCR, Western blot (site CAUCACAUGAGAGGUGCUGCUC); PMID 21885851
- YAP1 (Yes1 associated transcriptional regulator): Flow, Luciferase reporter assay, qRT-PCR, Western blot (site CUCUUCCUUGUCCAUUGCUGCUG, CUUCUCCUGGCAAAAGCUGCUAU); PMID 25743273
- CHEK1 (checkpoint kinase 1): Luciferase reporter assay, Western blot; Luciferase reporter assay, qRT-PCR, Western blot (site UCCUGGUGAAUAUAGUGCUGCUA); PMID 24336073, 25594541
- RICTOR (RPTOR independent companion of MTOR complex 2): Luciferase reporter assay (site cgccaaccuccuagcugcuguug, cgccaaccuccuagcucgacgag); PMID 25311506
- HMGA1 (high mobility group AT-hook 1): Luciferase reporter assay, qRT-PCR, Western blot (site GCCGCCACCTGAGGTGGGCTGGGGCTGCTCCCCTAA, CATTCTTCGACATCCGTCAATTGCTGCTGCTACCAGCG); Luciferase reporter assay, qRT-PCR, Western blot; PMID 19250063, 22139073
- PTGS2 (prostaglandin-endoperoxide synthase 2): Luciferase reporter assay (site agccaauucaguaggugcauugg, auaaccuucaggaggguaauugg); PMID 23226427
- PIM1 (Pim-1 proto-oncogene, serine/threonine kinase): Luciferase reporter assay (site uugccucuuuuaccugcugcu); PMID 22970245
- FGF2 (fibroblast growth factor 2): Immunofluorescence, Luciferase reporter assay, qRT-PCR, Western blot, mice xenograft (site AAUAUUU---UGCUGCU, UGCUGCU); PMID 26655091
- NCSTN (nicastrin): ELISA, Immunoprecipitaion, Luciferase reporter assay, qRT-PCR, Western blot; PMID 26440600
- SLC6A4 (solute carrier family 6 member 4): qRT-PCR, Western blot; PMID 22940131
- CCND1 (cyclin D1): Western blot, Luciferase reporter assay; qRT-PCR, Luciferase reporter assay, Western blot (site GGCCGCAGCTCCATTTTCTTATTGCGCTGCTAC, TCGCTTCTGTGTATCTCTTTCACATTGTTTGCTGCTAT); qRT-PCR, flow, Western blot, Luciferase reporter assay (site GCCGCAGCUCCAUUUUCUUAUUGCGCUGCUAC, UCUCUUUCACAUUGUUUGCUGCUAU); Luciferase reporter assay; Western blot; Western blot, qRT-PCR, Luciferase reporter assay, flow, Other, PAR-CLIP; PMID 18483394, 19591824, 18701644, 18931683, 19549910, 24148817, 21933103, 20130964
- CDK6 (cyclin dependent kinase 6): qRT-PCR, flow, Luciferase reporter assay, Western blot; PMID 18701644
- HDGF (heparin binding growth factor): Luciferase reporter assay, qRT-PCR, Western blot; PMID 23954293
- WEE1 (WEE1 G2 checkpoint kinase): Luciferase reporter assay, Western blot; Luciferase reporter assay, qRT-PCR, Western blot (site AACCACUGUGGUGGUGUGCUGCUU); PMID 24336073, 25594541
- NCOR2 (nuclear receptor corepressor 2): Luciferase reporter assay (site AGGAAGGACTTACCCAGTATTACTGTGTGTGCTTTTGA, AGGAAGGACYYACCCAGTATTACTGGACCTGTGCTTTTGA); PMID 22292036
- BDNF (brain derived neurotrophic factor): Luciferase reporter assay, qRT-PCR, Western blot (site AAAUAAUAAAUUGCAUGCUGCUU); PMID 24026226
- SOCS3 (suppressor of cytokine signaling 3): qRT-PCR, Western blot; PMID 25888955
- ACSL1 (acyl-CoA synthetase long chain family member 1): Luciferase reporter assay, Western blotting, qRT-PCR; PMID 32143184
- ADRB2 (adrenoceptor beta 2): Luciferase reporter assay, qRT-PCR, Western blotting; PMID 33920233
- BCL2 (BCL2 apoptosis regulator): Luciferase reporter assay (site CCAAUCCUGUGCUGCUA, CCAAUCCUGUGCUGAUA); Luciferase reporter assay, qRT-PCR, Western blot, Reporter assay (site AAUAUCCAAUCCUGUGCUGCUA); Luciferase reporter assay; Immunohistochemistry, Microarray, Western blot; Western blot; Luciferase reporter assay, Western blot; Luciferase reporter assay, qRT-PCR, Western blot (site ATCCAATCCTGTGCTGCTATCC); Luciferase reporter assay, qRT-PCR, Western blot; Immunoprecipitaion, qRT-PCR, Immunoblot, Western blot (site auCCAAUCCU-------GUGCUGCUa); Microarray, qRT-PCR, Western blot; Luciferase reporter assay, qRT-PCR, Western blot, proteomics analysis, Immunohistochemistry, Microarray, Reporter assay, Other, Sequencing, HITS-CLIP, Immunoprecipitaion, Immunoblot; PMID 17877811, 18449891, 17351108, 17707831, 20643754, 20876285, 19269153, 16166262, 19903841, 23907579, 24148817, 25435430 and 12 more
- MAP7 (microtubule associated protein 7): Luciferase reporter assay, Western blot, Microarray, qRT-PCR (site AGUCUG----UAUGUUGCUGCUG); PMID 23941513
- KRAS (KRas proto-oncogene, GTPase): Luciferase reporter assay, Western blot (site CCAUAAGAUUUACUGCUGCUG, CCAUAAGAUUUACUCGACGAG); PMID 23507142
- CHUK (component of inhibitor of nuclear factor kappa B kinase complex): Luciferase reporter assay, qRT-PCR, Western blot (site AAUAUUCCUUUAUUUUGCUGCUUGAUG, AAUAUUCCUUUAUUUACUAGUAUGAUG); PMID 20711193
- ADORA2A (adenosine A2a receptor): Luciferase reporter assay, qRT-PCR, Western blot; PMID 27476546
- APP (amyloid beta precursor protein): ELISA, Immunoprecipitaion, Luciferase reporter assay, qRT-PCR, Western blot (site 5'UUUUACUGUACAGAUUGCUGCUU3'); PMID 26440600
- BACE1 (beta-secretase 1): ELISA, Immunoprecipitaion, Luciferase reporter assay, qRT-PCR, Western blot (site 5'UAAGUCGGGAAAUUCUGCUGCUU3', 5'UCCCACUGCACUUGGUGCUGCUU3'); PMID 26440600
- IRAK2 (interleukin 1 receptor associated kinase 2): Immunofluorescence, Immunohistochemistry (IHC), Luciferase reporter assay, qRT-PCR, Western blotting; PMID 32706167
- CDKN1A (cyclin dependent kinase inhibitor 1A): HITS-CLIP, luciferasereporterassay, westernblotting, qrt-pcr; PMID 31831098
- PRDM4 (PR/SET domain 4): Luciferase reporter assay, Western blot, Microarray, qRT-PCR (site GGUGGGAAGGUUU---UGCUGCUA); PMID 23941513
- NOTCH2 (notch receptor 2): pSILAC, Proteomics;Other, HITS-CLIP, luciferasereporterassay, westernblotting, qrt-pcr (site ACUGACUUUUGUAAAUGCUGCUG); PMID 33411678
- SOX6 (SRY-box transcription factor 6): Luciferase reporter assay, qRT-PCR, Western blot (site AAAACUAGUGUCUAUUGCUGCUU, GCGGUUAUAAAUGCACGACGAU); PMID 24852767
- PURA (purine rich element binding protein A): Luciferase reporter assay; PMID 22835829
- ARHGDIA (Rho GDP dissociation inhibitor alpha): Immunohistochemistry, Luciferase reporter assay, Western blot (site TGCTGCT); PMID 26761212
- WNT3A (Wnt family member 3A): Luciferase reporter assay; Luciferase reporter assay, Sequencing, Other; PMID 18931683, 20130964
- CCND2 (cyclin D2): qRT-PCR, Western blot; PMID 26393798
- RAF1 (Raf-1 proto-oncogene, serine/threonine kinase): Luciferase reporter assay, Western blot (site GUUUUCAGAGAAGCUUGCUGCUA, GUUUUCAGAGAAGCUUCGACGAA); PMID 23507142
- MTOR (mechanistic target of rapamycin kinase): Luciferase reporter assay (site cgccaaccuccuagcugcuguug); PMID 25311506
- HMGA2 (high mobility group AT-hook 2): Luciferase reporter assay, qRT-PCR, Western blot; PMID 22139073
- BIRC5 (baculoviral IAP repeat containing 5): Immunoblot, Luciferase reporter assay, qRT-PCR; PMID 23380758
- TPPP3 (tubulin polymerization promoting protein family member 3): Luciferase reporter assay, Reporter assay;Other (site tgcctcatatttaagctgctgct); PMID 15131085
- UCA1 (urothelial cancer associated 1): Luciferase reporter assay, qRT-PCR, Western blot; PMID 26373319
- ZYX (zyxin): Luciferase reporter assay, qRT-PCR, Western blot (site CACCAGGUUUAGUGCUGCUGCUU, CACCAGGUUUAGUGCUGGAUGUU); PMID 21360639
- CD274 (CD274 molecule): Sequencing, luciferasereporterassay, qrt-pcr; PMID 33330451
- WNT4 (Wnt family member 4): qRT-PCR, Western blot, YFP expression (site  AAGCCCAGCUCUGGAUGCUGCUA ); PMID 24130753
- ARL2 (ARF like GTPase 2): Luciferase reporter assay, qRT-PCR, Western blot, Reporter assay;Microarray;Other (site TGCTGCT, TGCTCGA); PMID 21199864
- SOX5 (SRY-box transcription factor 5): Luciferase reporter assay, Western blot (site AAUGCCAGUAAUUCAGCUGCUAC); PMID 25305446
- AKT3 (AKT serine/threonine kinase 3): Luciferase reporter assay; Luciferase reporter assay, PAR-CLIP; PMID 23233752, 20026422
- MYB (MYB proto-oncogene, transcription factor): Luciferase reporter assay, Microarray, qRT-PCR (site CUUAGCCUGUAGACAUGCUGCUA); Luciferase reporter assay, Microarray, qRT-PCR, Other; PMID 21205891, 20029422
- VEGFA (vascular endothelial growth factor A): ELISA, Luciferase reporter assay (site CGCCATTTTATTTTTCTTGCTGCTA); Luciferase reporter assay, Western blot (site UUGGAAUUGGAUUCGCCAUUUUAUUUUUCUUGCUGCUAAAUCACCGAGC, UUGGAAUUGGAUUCGCCAUUUUCACCGAGC); Luciferase reporter assay, qRT-PCR, Western blot (site CCAUUUUAUUUUUCUUGCUGCUA); Luciferase reporter assay; Luciferase reporter assay, qRT-PCR, Western blot (site CCAUUUUAUUUUUCUUGCUGCUA, CCAUUUUAUUUUUCUAUCGAUCA); PMID 18320040, 19144909, 21885851, 23083510, 23104180, 23233752
- CCND3 (cyclin D3): qRT-PCR, flow, Luciferase reporter assay, Western blot; PMID 18701644
- CAPRIN1 (cell cycle associated protein 1): Luciferase reporter assay, qRT-PCR, Western blot (site AAAGGAAAAGATACCAAATGCCTGCTGCTACCACCC); PMID 19250063
- RPS6KB1 (ribosomal protein S6 kinase B1): Luciferase reporter assay, qRT-PCR; PMID 25261849
- CLDN2 (claudin 2): Western blot; PMID 28082316
- IGF1R (insulin like growth factor 1 receptor): Luciferase reporter assay, qRT-PCR, Western blot (site UACAGAAAAAAAAAAGCUGCUA, UACAGAAAAAAAAAAGGACGAU); Luciferase reporter assay, qRT-PCR, Western blot, microarray; PMID 23507142, 33530159
- IL12B (interleukin 12B): Luciferase reporter assay, qRT-PCR; PMID 26073885
- TLN1 (talin 1): Luciferase reporter assay, qRT-PCR, Western blotting (site ACAAAGUGUCGUUCUGCUGCUGCUG); PMID 33192091
- TP53 (tumor protein p53): Immunoblot, Luciferase reporter assay; PMID 21205967
- RECK (reversion inducing cysteine rich protein with kazal motifs): Luciferase reporter assay, qRT-PCR, Western blot (site AAUCUUUAAACCAAUUGCUGCUA, AAUCUUUAAACCAAUACGACGAA); Other, Sequencing, Luciferase reporter assay, qRT-PCR, Western blot, PAR-CLIP; PMID 24852767, 20154725
- BMI1 (BMI1 proto-oncogene, polycomb ring finger): Luciferase reporter assay, Western blot; GFP reporter assay, Western blot (site aggaGCAUGGAGUUAACUAAAGg ); PMID 19903841, 23686310, 27596816
- HGF (hepatocyte growth factor): Luciferase reporter assay, qRT-PCR, Western blot; PMID 27683052
- ACVR2A (activin A receptor type 2A): Luciferase reporter assay, Western blot; PMID 20216554
- UNG (uracil DNA glycosylase): Luciferase reporter assay; PMID 23228472
- OPRM1 (opioid receptor mu 1): Luciferase reporter assay, qRT-PCR, Western blot (site TGTTGCTG, TATGGATG); PMID 26052934
- TLR4 (toll like receptor 4): Luciferase reporter assay, Western blotting, qRT-PCR, Immunofluorescence, ELISA (site gcaCUAGAUAUGCAGGGCUGCUa); PMID 34854364
- METTL13 (methyltransferase 13, eEF1A N-terminus and K55): Luciferase reporter assay, qRT-PCR, Western blot; PMID 26031775
- BRCA1 (BRCA1 DNA repair associated): Luciferase reporter assay (site UGUAAAUGUUGUGCUGUUA); Luciferase reporter assay, Other; PMID 19144710, 20026422
- CADM1 (cell adhesion molecule 1): Reporter assay, qRT-PCR; PMID 18362358
- AXIN2 (axin 2): Luciferase reporter assay; Luciferase reporter assay, Sequencing, PAR-CLIP, HITS-CLIP, westernblotting, qrt-pcr; PMID 21501592, 33920233
- CCNE1 (cyclin E1): Luciferase reporter assay, qRT-PCR, Western blot (site AGACACCAGTGCGTGCTCCCGATGCTGCTATGGAAG, CCTTTGATGAACTGTTTTGTAAGTGCTGCTATATCTA); qRT-PCR, Luciferase reporter assay, Western blot (site ACCAGTGCGTGCTCCCGATGCTGCTAT, ATGCCTTTGATGAACTGTTTTGTAAGTGCTGCTAT); qRT-PCR, flow, Luciferase reporter assay, Western blot; Luciferase reporter assay; Western blot; Luciferase reporter assay, qRT-PCR, Western blot (site ACGACGAU); Luciferase reporter assay, qRT-PCR, Western blot, flow, Other, Microarray, CLASH, HITS-CLIP, PAR-CLIP; PMID 19250063, 19591824, 18701644, 23083510, 26397135, 25830480, 20130964, 19944013
- GLS2 (glutaminase 2): Luciferase reporter assay, qRT-PCR, Western blot; PMID 26373319
- FGFR1 (fibroblast growth factor receptor 1): Luciferase reporter assay, qRT-PCR, Western blot (site CUCAAUAAAAAUUGCUGCUGCUU); PMID 21885851
- IFNG (interferon gamma): Luciferase reporter assay, qRT-PCR; PMID 22379033

Tested and not found to be a functional target (1):
- CCNT2 (cyclin T2): Luciferase reporter assay, Reporter assay;Other; PMID 15131085

Weak evidence from CLASH, PMID 23622248 (255):
MAP3K7, ABHD2, TSR1, CCDC59, EGLN2, FLNA, MT-CO1, ZNF280C, CCT8, NMD3, NUDT3, HOXD13, TOR1A, TFRC, TMED1, PCDHGB4, RAN, RSL1D1, BTRC, PRPF8, TDRD3, ZNF644, ORAI2, GPAA1, MARCHF6,
UBXN2B, POLR2A, ABCC1, ARMCX2, TCFL5, PHEX, ULK1, H2AX, CHERP, KLF14, TEP1, NR1I2, AQP12B, ASPNAT, SLC9A2, DHX35, POTEF, TGOLN2, COQ3, GNB2, SERINC5, BTAF1, LAPTM4B, SLC19A1, PLD3,
GPR157, MYO19, CSGALNACT1, CREB3L2, CHD3, FSCN2, NUP98, TRAF4, SMARCA4, AGER, ABCB7, CAMKV, RPH3AL, COL4A2, LONP1, TMED7, OTOL1, HM13, AMOT, THAP7, HNRNPF, GTPBP4, CNP, KCND3, PRELID3B,
ALKAL2, YIPF2, CABIN1, BNC2, HDHD5, SLC25A38, BAMBI, DICER1, ADAD2, CTSD, CPNE8, APLNR, ATP5MK, RPS24, KANSL3, EEF2K, LYPD2, LIMA1, NT5DC2, SENP6, ROGDI, PDE3B, RPS17, GOT2, BRAT1,
TNK1, ACTN4, NEURL4, OTUD7B, MOB3C, SND1, RPS3, AKAP13, NISCH, FNBP1, RUNDC3B, NSUN2, SBF1, VKORC1, AMER1, GSTT2B, HSPA8, TMEM154, TIMP3, H4C2, TES, TUBA1A, JAK2, HNRNPL, MMP25,
ATP5F1A, NALF2, IRAK3, XPO4, CYP27B1, XPO6, USP8, ACTMAP, XYLT1, FASTKD1, TRIM4, FBXO3, DDN, MLF2, FBXW11, MEGF8, OTULIN, SEMA4C, SUPT5H, SLFN13, NPRL3, IKZF4, CAMSAP3, DOCK9, TBP,
MRC2, NAV2, PPP4R3B, PPP2R1B, BAZ1B, ACTN1, CYB5R1, SLC4A2, MIS12, KCNS2, DHX38, NXPH2, PDXK, HTT, PLEKHM2, DHX30, LMTK3, E2F3, WDR5B, ARL2BP, LIG4, SPEN, IPO5, H2AC14, TXNL1,
UFSP2, PTPRT, KLHL34, IRS4, GNAL, FECH, FBXO41, ADK, STT3B, SART1, ZNF791, CACNB2, TIGD3, ZNF827, PTPN18, BTBD2, PRR12, NUP155, SOCS2, IDS, SYT11, PGLYRP1, H2BC4, ACTB, DDX6,
MSL3, FAT2, INO80D, SEC61A2, UBE2Z, MED24, AMPD1, IER3IP1, CNN3, ZZEF1, DIXDC1, ZBTB2, TASOR, GOLGA7, ZNF638, ATP6V0E1, LONRF2, LSM5, PLEKHN1, GLB1L3, GPR55, HEATR3, PSMC1, H1-2, BPNT2,
TUBGCP2, SEC24B, MED12, ATP5F1C, ETFRF1, KIAA2013, ARL10, RP1L1, BEX3, TXLNG, PIP4K2B, HMGN1, RIOK3, SF3B3, COL4A1, SETD5, NRXN1, CLIP2, IBTK, IGSF1, DHTKD1, SOCS5, CLTC, POLB, VCL,
ZFPL1, TCP1, S100A14, IL36RN, H2BC12

Weak evidence from ChIP-seq, PMID 21081469 (1):
- NFKB1 (nuclear factor kappa B subunit 1)

Weak evidence from HITS-CLIP, PMID 19536157 (6):
ADORA3 ARHGAP32 PPIP5K2 RAB15 SLC35E2B SYNRG

Weak evidence from HITS-CLIP, PMID 22473208 (140):
- ACOX1 (acyl-CoA oxidase 1)
- ACTR2 (actin related protein 2)
- AFF4 (ALF transcription elongation factor 4)
- AKAP11 (A-kinase anchoring protein 11)
- ANKRD13B (ankyrin repeat domain 13B)
- AP3M1 (adaptor related protein complex 3 subunit mu 1)
- ARCN1 (archain 1 coat protein complex I subunit delta)
- ARHGAP12 (Rho GTPase activating protein 12)
- ARIH1 (ariadne RBR E3 ubiquitin protein ligase 1)
- ASXL1 (ASXL transcriptional regulator 1)
- BCL7A (BAF chromatin remodeling complex subunit BCL7A)
- BHLHE40 (basic helix-loop-helix family member e40)
- BSG (basigin (Ok blood group))
- CBFA2T3 (CBFA2/RUNX1 partner transcriptional co-repressor 3)
- CBX4 (chromobox 4)
- CHMP3 (charged multivesicular body protein 3)
- COP1 (COP1 E3 ubiquitin ligase)
- CPEB2 (cytoplasmic polyadenylation element binding protein 2)
- CPEB3 (cytoplasmic polyadenylation element binding protein 3)
- CPNE1 (copine 1)
- CREBRF (CREB3 regulatory factor)
- CREG1 (cellular repressor of E1A stimulated genes 1)
- CUL2 (cullin 2)
- CYLD (CYLD lysine 63 deubiquitinase)
- DCTN5 (dynactin subunit 5)
- DPP8 (dipeptidyl peptidase 8)
- ENTPD1 (ectonucleoside triphosphate diphosphohydrolase 1)
- ENTPD6 (ectonucleoside triphosphate diphosphohydrolase 6)
- ENTPD7 (ectonucleoside triphosphate diphosphohydrolase 7)
- ETNK1 (ethanolamine kinase 1)
- EZH1 (enhancer of zeste 1 polycomb repressive complex 2 subunit)
- FLOT2 (flotillin 2)
- FOXK1 (forkhead box K1)
- FRYL (FRY like transcription coactivator)
- GABARAP (GABA type A receptor-associated protein)
- GANAB (glucosidase II alpha subunit)
- GGA3 (golgi associated, gamma adaptin ear containing, ARF binding protein 3)
- GPATCH8 (G-patch domain containing 8)
- GRAMD2B (GRAM domain containing 2B)
- GSK3B (glycogen synthase kinase 3 beta)
- HMBOX1 (homeobox containing 1)
- HYOU1 (hypoxia up-regulated 1)
- IER2 (immediate early response 2)
- ILRUN (inflammation and lipid regulator with UBA-like and NBR1-like domains)
- IRAK1BP1 (interleukin 1 receptor associated kinase 1 binding protein 1)
- IRF4 (interferon regulatory factor 4)
- ITPR1 (inositol 1,4,5-trisphosphate receptor type 1)
- KIF3B (kinesin family member 3B)
- KLC2 (kinesin light chain 2)
- KLHDC10 (kelch domain containing 10)
- LITAF (lipopolysaccharide induced TNF factor)
- LRIF1 (ligand dependent nuclear receptor interacting factor 1)
- LRRC57 (leucine rich repeat containing 57)
- LSM11 (LSM11, U7 small nuclear RNA associated)
- MAFK (MAF bZIP transcription factor K)
- MAPKAPK2 (MAPK activated protein kinase 2)
- MCM3AP-AS1 (MCM3AP antisense RNA 1)
- MED11 (mediator complex subunit 11)
- MIGA1 (mitoguardin 1)
- MINK1 (misshapen like kinase 1)
- MLXIP (MLX interacting protein)
- MRPL40 (mitochondrial ribosomal protein L40)
- MTMR4 (myotubularin related protein 4)
- NOL4L (nucleolar protein 4 like)
- NR2C2 (nuclear receptor subfamily 2 group C member 2)
- NUCKS1 (nuclear casein kinase and cyclin dependent kinase substrate 1)
- OGT (O-linked N-acetylglucosamine (GlcNAc) transferase)
- OTUB1 (OTU deubiquitinase, ubiquitin aldehyde binding 1)
- PAFAH1B1 (platelet activating factor acetylhydrolase 1b regulatory subunit 1)
- PANK1 (pantothenate kinase 1)
- PDIK1L (PDLIM1 interacting kinase 1 like)
- PEX12 (peroxisomal biogenesis factor 12)
- PEX13 (peroxisomal biogenesis factor 13)
- PGD (phosphogluconate dehydrogenase)
- PNISR (PNN interacting serine and arginine rich protein)
- PNPO (pyridoxamine 5'-phosphate oxidase)
- POLE4 (DNA polymerase epsilon 4, accessory subunit)
- POU2AF1 (POU class 2 homeobox associating factor 1)
- PPIL1 (peptidylprolyl isomerase like 1)
- PRKCD (protein kinase C delta)
- PRMT2IP (PRMT2 interacting protein)
- PSKH1 (protein serine kinase H1)
- PSMB5 (proteasome 20S subunit beta 5)
- RAB11FIP2 (RAB11 family interacting protein 2)
- RAB40B (RAB40B, member RAS oncogene family)
- RAD23B (RAD23 nucleotide excision repair protein B)
- RAP2C (RAP2C, member of RAS oncogene family)
- RASSF5 (Ras association domain family member 5)
- RCOR1 (REST corepressor 1)
- RELT (RELT TNF receptor)
- REXO1 (RNA exonuclease 1 homolog)
- RHOV (ras homolog family member V)
- RNF138 (ring finger protein 138)
- RNF38 (ring finger protein 38)
- RNH1 (ribonuclease/angiogenin inhibitor 1)
- RNPS1 (RNA binding protein with serine rich domain 1)
- RPL36 (ribosomal protein L36)
- RPS5 (ribosomal protein S5)
- SCAMP5 (secretory carrier membrane protein 5)
- SEPTIN2 (septin 2)
- SIK1 (salt inducible kinase 1)
- SKI (SKI proto-oncogene)
- SLC25A12 (solute carrier family 25 member 12)
- SLC25A29 (solute carrier family 25 member 29)
- SLC9A1 (solute carrier family 9 member A1)
- SMAD3 (SMAD family member 3)
- SMURF1 (SMAD specific E3 ubiquitin protein ligase 1)
- SNX11 (sorting nexin 11)
- SSRP1 (structure specific recognition protein 1)
- STX17 (syntaxin 17)
- SUN1 (Sad1 and UNC84 domain containing 1)
- TADA2B (transcriptional adaptor 2B)
- TASP1 (taspase 1)
- TBC1D14 (TBC1 domain family member 14)
- TBC1D20 (TBC1 domain family member 20)
- TBCCD1 (TBCC domain containing 1)
- TBL1XR1 (TBL1X/Y related 1)
- TBPL1 (TATA-box binding protein like 1)
- TCF3 (transcription factor 3)
